A compound

[Properties]
  Formula: C22H37N2O16R

[Reactions]
  UDP-N-acetyl-alpha-D-glucosamine + beta-D-Galactosyl-1,3-N-acetyl-alpha-D-galactosaminyl-R <=> UDP + this compound (R04575, EC 2.4.1.102)
  UDP-N-acetyl-alpha-D-glucosamine + this compound <=> UDP + N-Acetyl-beta-D-glucosaminyl-1,3-beta-D-galactosyl-1,3-(N-acetyl-beta-D-glucosaminyl-1,6)-N-acetyl-D-galactosaminyl-R (R04636, EC 2.4.1.146)

[Pathways]
  Mucin type O-glycan biosynthesis (map00512)
  Metabolic pathways (map01100)

This compound is beta-D-Galactosyl-1,3-(N-acetyl-beta-D-glucosaminyl-1,6)-N-acetyl-D-galactosaminyl-R.
KEGG compound C04902
Also called: beta-D-Galactosyl-(1->3)-[N-acetyl-beta-D-glucosaminyl-(1->6)]-N-acetyl-alpha-D-galactosaminyl-R

[Comment]
  Generic compound in reaction hierarchy
  Same as: G00025

[Cross-references]
  PubChem: 7452
  ChEBI: 15876
